Relations of Homo sapiens RPS15AP1 in Comparative Toxicogenomics Database, through Pathway Commons

RPS15AP1 is affected by bisphenol A [PMID 29275510]; methylparaben [PMID 31745603].